MK-886
Mus musculus, Comparative Toxicogenomics Database, MeSH C060893

MK-886 results in increased expression of mRNA:
- Abcd2, Acox1 (PMID 18292206)

MK-886 results in decreased activity of protein:
- Alox5ap (PMID 7990266)

Interactions in context:
- EPHX2 gene mutant form promotes the reaction [MK-886 inhibits the reaction [Lipopolysaccharides results in increased expression of ALOX5 protein]] (PMID 19896470)
- MK-886 inhibits the reaction [Lipopolysaccharides results in increased expression of ALOX5 protein] (PMID 19896470)
- EPHX2 gene mutant form promotes the reaction [[Lipopolysaccharides co-treated with MK-886] results in decreased abundance of 11,12-dihydroxyeicosatrienoic acid] (PMID 19896470)
- EPHX2 gene mutant form promotes the reaction [[Lipopolysaccharides co-treated with MK-886] results in decreased abundance of 14,15-dihydroxyeicosatrienoic acid] (PMID 19896470)
- EPHX2 gene mutant form promotes the reaction [MK-886 inhibits the reaction [Lipopolysaccharides results in increased abundance of 5-hydroxy-6,8,11,14-eicosatetraenoic acid]] (PMID 19896470)
- MK-886 promotes the reaction [EPHX2 gene mutant form results in decreased susceptibility to Lipopolysaccharides] (PMID 19896470)
- MK-886 inhibits the reaction [Zymosan results in increased secretion of IL10 protein] (PMID 16313356)
- MK-886 promotes the reaction [Lipopolysaccharides results in increased secretion of IL6 protein] (PMID 19896470)
- MK-886 inhibits the reaction [4-hydroxy-2-nonenal results in increased expression of MMP9 protein] (PMID 19837106)
- MK-886 binds to and results in decreased activity of PPARA protein (PMID 18292206)
- MK-886 inhibits the reaction [perfluorooctane sulfonic acid results in increased activity of PPARA protein] (PMID 17047030)
- MK-886 inhibits the reaction [perfluorooctanoic acid results in increased activity of PPARA protein] (PMID 17047030)
- MK-886 inhibits the reaction [pirinixic acid results in decreased phosphorylation of RELA protein] (PMID 17371993)
- MK-886 promotes the reaction [SOD2 gene mutant form results in decreased abundance of Adenosine Triphosphate] (PMID 25362851)
- MK-886 promotes the reaction [SOD2 gene mutant form results in increased abundance of Lactic Acid] (PMID 25362851)

Effects on cell and tissue processes:
- MK-886 inhibits the reaction [Adenosine Triphosphate results in increased apoptotic process], in Peritoneal Cavity, Macrophages, Cells, Cultured (PMID 18984060)
- MK-886 inhibits the reaction [Crotoxin analog results in increased negative regulation of skeletal muscle tissue regeneration], in Muscle, Skeletal (PMID 37116854)
- MK-886 inhibits the reaction [Crotoxin analog results in increased positive regulation of inflammatory response], in Muscle, Skeletal (PMID 37116854)
